MAGEB1: innate immunity interactions
Curated in InnateDB. Organism: Homo sapiens.

Phosphorylation of MAGEB1 by SRPK2 (phosphorylation reaction; SRPK2 as enzyme, MAGEB1 as enzyme target). protein kinase assay, PMID 23602568
Phosphorylation of MAGEB1 by SRPK1 (phosphorylation reaction; SRPK1 as enzyme, MAGEB1 as enzyme target). protein kinase assay, PMID 23602568